Candidate Homo sapiens genes, from OCR of the figure and alias matching: NOD2, PC, TSLP, TRIM62, BCL10, IL23R, PTPN2

Caption: The pathogenesis of IBD. Nod2 is highly expressed in Paneth cells and myeloid cells. Nod2 activated by muramyl dipeptide can activate the NF-κB pathway to produce α-defensins that directly regulate gut bacteria in Paneth cells. Nod2 signaling can drive the Th2-type immune response with the synergistic signals of OX40L and TSLPR. CARD9 is highly expressed in myeloid cells and can activate the NF-κB pathway to secrete pro-inflammatory cytokines such as IFN-γ, TNF-α, IL-17A, IL-1β and IL-6. When CARD9 mutates to CARD9S12N, it can induce a Th2-type immune response. The IL-23 signaling pathway of Th17 cells is critical in the development of IBD. PTPN2 mediated interactions between intestinal epithelial cells and macrophages are necessary for maintaining the intestinal barrier function. The gut bacteria also affect the immune system by interacting with immune cells. DCs can induce Th0 cells to differentiate by producing different cytokines. Immune imbalance can cause excessive IL-13, IFN-γ and TNF-α to induce apoptosis of intestinal epithelial cells. Destruction of the intestinal barrier and invasion of the gut microbiota further leads to severe inflammation.
Paper: Helminth Therapy for Immune-Mediated Inflammatory Diseases: Current and Future Perspectives. Wenjie Shi, et al. J Inflamm Res. 2022;15:475-491. PMC8789313, F2
Pathway figure: Helminth Therapy for Immune-Mediated Inflammatory Diseases: Current and Future Perspectives
